Copper
Cricetulus griseus, Comparative Toxicogenomics Database, MeSH D003300

Copper deficiency affects the expression of protein:
- ABHD12, ACLY, AKR1A1, ALDH2, ANP32E, APLP2, ARPP19, CNN3, DBN1, DDX18, DIS3, EIF3K, KHSRP, LAMB1, LGMN, LSM5, MTHFD1L, PSMB2, PSMB8, PTX3, RHOT1, S100A6, SEC61B, STT3A, TAGLN2, THOC2, TPD52L2, UAP1L1, UCHL3, YTHDF2, ZFR (PMID 25150618)

Copper results in increased expression of mRNA:
- ADH1C, AGO2, BBOX1, CCN1, CDK6, COL4A1, CPAP, CRNKL1, CTRL, CXCL1, EGR1, EGR2, F3, HIF1A, HK2, LDHA, MRPL19, NFE2L2, NPY5R, NR2C2, SGK1, SLC2A1, SLC7A11, SSBP2, TRAF1 (PMID 24403277)

Copper deficiency results in decreased expression of protein:
- ACTR2, BANF1, CACYBP, COX2, COX3, COX4I1, COX5A, COX5B, COX6B1, COX7A1, COX7A2, COX7C, EFHD2, HDGF, ITM2C, NAPA, PCYT2, PDIA3, PDIA4, PRDX1, PTGR1, SDCBP, TSPAN7 (PMID 25150618)

Copper results in decreased expression of mRNA:
- AGAP2, AGO4, ATP6V1G2, BPNT1, CA3, CCL13, COL5A2, ETFBKMT, HIVEP3, MLLT1, NEXN, P4HTM, RBM3, RTN4RL1, SGIP1, SRSF5, TIMP2, TLN1, WDR5B (PMID 24403277)

Copper deficiency results in increased expression of protein:
- ACOT2, COMTD1, FAM3C, GLMP, GLOD4, LUC7L2, MOCS1, MYOF (PMID 25150618)

Copper affects the folding of protein:
- PRNP (PMID 16791441)

Interactions in context:
- Betaine inhibits the reaction [Copper deficiency affects the expression of ABHD12 protein] (PMID 25150618)
- Betaine inhibits the reaction [Copper deficiency affects the expression of ACLY protein] (PMID 25150618)
- [Clioquinol binds to Copper] which results in decreased expression of AKAP9 protein (PMID 18346929)
- Betaine inhibits the reaction [Copper deficiency affects the expression of AKR1A1 protein] (PMID 25150618)
- Betaine inhibits the reaction [Copper deficiency affects the expression of ALDH2 protein] (PMID 25150618)
- Betaine inhibits the reaction [Copper deficiency affects the expression of ANP32E protein] (PMID 25150618)
- Betaine inhibits the reaction [Copper deficiency affects the expression of APLP2 protein] (PMID 25150618)
- 4-((3-bromophenyl)amino)-6,7-dimethoxyquinazoline inhibits the reaction [[Clioquinol binds to Copper] which results in increased degradation of APP protein modified form] (PMID 18346929)
- [Clioquinol binds to Copper] which results in increased degradation of APP protein modified form (PMID 18346929)
- Betaine inhibits the reaction [Copper deficiency affects the expression of ARPP19 protein] (PMID 25150618)
- [Clioquinol binds to Copper] which results in decreased expression of ATP1B3 protein (PMID 18346929)
- [Clioquinol binds to Copper] which results in decreased expression of ATRN protein (PMID 18346929)
- [Clioquinol binds to Copper] which results in decreased expression of CASP4 protein (PMID 18346929)
- Betaine inhibits the reaction [Copper deficiency affects the expression of CNN3 protein] (PMID 25150618)
- Betaine inhibits the reaction [Copper deficiency results in increased expression of COMTD1 protein] (PMID 25150618)
- Betaine inhibits the reaction [Copper deficiency results in decreased expression of COX2 protein] (PMID 25150618)
- Betaine inhibits the reaction [Copper deficiency results in decreased expression of COX4I1 protein] (PMID 25150618)
- Betaine inhibits the reaction [Copper deficiency results in decreased expression of COX5A protein] (PMID 25150618)
- Betaine inhibits the reaction [Copper deficiency results in decreased expression of COX5B protein] (PMID 25150618)
- Betaine inhibits the reaction [Copper deficiency results in decreased expression of COX6B1 protein] (PMID 25150618)
- Betaine inhibits the reaction [Copper deficiency results in decreased expression of COX7A1 protein] (PMID 25150618)
- Betaine inhibits the reaction [Copper deficiency results in decreased expression of COX7A2 protein] (PMID 25150618)
- [Clioquinol binds to Copper] which results in increased expression of CSE1L protein (PMID 18346929)
- Betaine inhibits the reaction [Copper deficiency affects the expression of DBN1 protein] (PMID 25150618)
- Betaine inhibits the reaction [Copper deficiency affects the expression of DDX18 protein] (PMID 25150618)
- Betaine inhibits the reaction [Copper deficiency affects the expression of DIS3 protein] (PMID 25150618)
- 4-((3-bromophenyl)amino)-6,7-dimethoxyquinazoline inhibits the reaction [[Copper binds to Clioquinol] which results in increased phosphorylation of EGFR protein] (PMID 18346929)
- [4-((3-bromophenyl)amino)-6,7-dimethoxyquinazoline results in decreased activity of EGFR protein] results in decreased susceptibility to [Copper binds to Clioquinol] (PMID 18346929)
- [Clioquinol binds to Copper] which results in decreased expression of EGFR protein (PMID 18346929)
- Betaine inhibits the reaction [Copper deficiency affects the expression of EIF3K protein] (PMID 25150618)
- Betaine inhibits the reaction [Copper deficiency results in increased expression of FAM3C protein] (PMID 25150618)
- [Clioquinol binds to Copper] which results in increased expression of FOS protein (PMID 18346929)
- Betaine inhibits the reaction [Copper deficiency results in decreased expression of HDGF protein] (PMID 25150618)
- [Clioquinol binds to Copper] which results in decreased expression of IFIT3 protein (PMID 18346929)
- [Clioquinol binds to Copper] which results in increased expression of ITGB1 protein (PMID 18346929)
- Betaine inhibits the reaction [Copper deficiency results in decreased expression of ITM2C protein] (PMID 25150618)
- Betaine inhibits the reaction [Copper deficiency affects the expression of KHSRP protein] (PMID 25150618)
- Betaine inhibits the reaction [Copper deficiency affects the expression of LAMB1 protein] (PMID 25150618)
- Betaine inhibits the reaction [Copper deficiency affects the expression of LGMN protein] (PMID 25150618)
- Betaine inhibits the reaction [Copper deficiency affects the expression of LSM5 protein] (PMID 25150618)
- Betaine inhibits the reaction [Copper deficiency results in increased expression of LUC7L2 protein] (PMID 25150618)
- 2-(2-amino-3-methoxyphenyl)-4H-1-benzopyran-4-one inhibits the reaction [[Clioquinol binds to Copper] which results in increased phosphorylation of MAPK1 protein] (PMID 18346929)
- 4-((3-bromophenyl)amino)-6,7-dimethoxyquinazoline inhibits the reaction [[Clioquinol binds to Copper] which results in increased phosphorylation of MAPK1 protein] (PMID 18346929)
- [Clioquinol binds to Copper] which results in increased phosphorylation of MAPK1 protein (PMID 18346929)
- 4-((3-bromophenyl)amino)-6,7-dimethoxyquinazoline inhibits the reaction [[Clioquinol binds to Copper] which results in increased phosphorylation of MAPK3 protein] (PMID 18346929)
- [Clioquinol binds to Copper] which results in increased phosphorylation of MAPK3 protein (PMID 18346929)
- Betaine inhibits the reaction [Copper deficiency results in increased expression of MOCS1 protein] (PMID 25150618)
- Betaine inhibits the reaction [Copper deficiency affects the expression of MTHFD1L protein] (PMID 25150618)
- Betaine inhibits the reaction [Copper deficiency results in increased expression of MYOF protein] (PMID 25150618)
- [Clioquinol binds to Copper] which results in decreased expression of NFATC2 protein (PMID 18346929)
- [Clioquinol binds to Copper] which results in decreased expression of NME1 protein (PMID 18346929)
- [Clioquinol binds to Copper] which results in increased expression of NUMA1 protein (PMID 18346929)
- Betaine inhibits the reaction [Copper deficiency results in decreased expression of PRDX1 protein] (PMID 25150618)
- Betaine inhibits the reaction [Copper deficiency affects the expression of PSMB2 protein] (PMID 25150618)
- Betaine inhibits the reaction [Copper deficiency affects the expression of PSMB8 protein] (PMID 25150618)
- Betaine inhibits the reaction [Copper deficiency affects the expression of PTX3 protein] (PMID 25150618)
- Betaine inhibits the reaction [Copper deficiency affects the expression of RHOT1 protein] (PMID 25150618)
- Betaine inhibits the reaction [Copper deficiency affects the expression of S100A6 protein] (PMID 25150618)
- Betaine inhibits the reaction [Copper deficiency results in decreased expression of SDCBP protein] (PMID 25150618)
- Betaine inhibits the reaction [Copper deficiency affects the expression of SEC61B protein] (PMID 25150618)
- Betaine inhibits the reaction [Copper deficiency affects the expression of STT3A protein] (PMID 25150618)
- Betaine inhibits the reaction [Copper deficiency affects the expression of TAGLN2 protein] (PMID 25150618)
- Betaine inhibits the reaction [Copper deficiency affects the expression of THOC2 protein] (PMID 25150618)
- [Clioquinol binds to Copper] which results in increased expression of TOP2A protein (PMID 18346929)
- Betaine inhibits the reaction [Copper deficiency affects the expression of TPD52L2 protein] (PMID 25150618)
- [Clioquinol binds to Copper] which results in increased expression of TSNAX protein (PMID 18346929)
- Betaine inhibits the reaction [Copper deficiency results in decreased expression of TSPAN7 protein] (PMID 25150618)
- Betaine inhibits the reaction [Copper deficiency affects the expression of UAP1L1 protein] (PMID 25150618)
- Betaine inhibits the reaction [Copper deficiency affects the expression of UCHL3 protein] (PMID 25150618)
- [Clioquinol binds to Copper] which results in increased expression of WASF1 protein (PMID 18346929)
- Betaine inhibits the reaction [Copper deficiency affects the expression of YTHDF2 protein] (PMID 25150618)
- Betaine inhibits the reaction [Copper deficiency affects the expression of ZFR protein] (PMID 25150618)

Effects on cell and tissue processes:
- Copper affects cell population proliferation, in CHO Cells (PMID 24403277)
- Copper results in decreased cell population proliferation, in CHO Cells (PMID 25134866)
- Betaine inhibits the reaction [Copper deficiency results in increased lactate biosynthetic process], in Ovary, Cell Line (PMID 25150618)
- Copper affects lactate biosynthetic process, in CHO Cells (PMID 24403277)
- Copper deficiency results in increased lactate biosynthetic process, in Ovary, Cell Line (PMID 25150618)
